ARL2BP (ADP-ribosylation factor-like 2 binding protein)
Signalling relations curated in SPIKE. Organism: Homo sapiens.

- Upstream: ATM regulates (effect not stated) ARL2BP by phosphorylation [Matsuoka 2007, PMID 17525332]
- Interacts with: RAC1 (Y2H) [PMID 20936779]